Organism: Homo sapiens
Source: scConnect, family

Members (5):
1. MYLK, MYLK2, MYLK3, MYLK4, TTN

Category: Myosin Light Chain Kinase (MLCK) family